LPS/TLR4 signalling pathway
Toll‐like receptor 4: A promising therapeutic target for pneumonia caused by Gram‐negative bacteria. Junying Ding, et al. J Cell Mol Med. 2019 Sep;23(9):5868-5875. PMC6714139, Figure 2

LPS/TLR4 signalling pathway. LPS binds to LBP and forms a complex with MD‐2/TLR4. Intracellular LPS/TLR4 signalling can be transduced through either MyD88‐dependent or MyD88‐independent TRIF/TRAM pathways, which mediate the transactivation of pro‐inflammatory cytokine

Automatic matches of the figure's words to Homo sapiens gene names (unchecked): CD14, TLR4, MYD88, TIRAP, TRAF3, TRAF6, TBK1, IRF3, IRF7, MTOR, IL6
